Transcriptional and Metabolic Characterization of Feeding Ramie Growth Enhanced by a Combined Application of Gibberellin and Ethrel
Transcriptional and Metabolic Characterization of Feeding Ramie Growth Enhanced by a Combined Application of Gibberellin and Ethrel. Hongdong Jie, et al. Int J Mol Sci. 2022 Oct;23(19):12025. PMC9570313, F11

A Schematic Diagram Developed from the Integration of Differentially Expressed Genes (DEGs) and Differentially Accumulated Metabolites (DAMs) in the Phenylpropanoid Pathway in Stems. Three biological control leaf samples (CK-Y1, CK-Y2, and CK-Y3) and three biological treated leaf samples (C-Y1, C-Y2, and C-Y3) are coded by three squares or rectangles in the order of CK-Y1, CK-Y2, CK-Y3, C-Y1, C-Y2, and C-Y3. The six squares or rectangles were used to create heatmaps. The expression levels of genes and accumulation levels of metabolites in C-Y1, C-Y2, C-Y3, C-Y1, C-Y2, and C-Y3 are coded by colored heatmaps of the six squares or rectangles. 4CL, CYP73A, and HCT coded with a light blue color on each arrow mean that their gene expression levels are downregulated in the treated stems. Cinnamic acid, p-coumaraldehyde, and p-coumaroyl quinic acid, which are coded with a light blue color and included together in a heatmap contained in a dashed box, mean that their levels are decreased in the treated stems, while caffeoyl quinic acid coded by a red color means its decrease.
